L-phenylalanine biosynthesis II (MetaCyc pathway; reactions matched in BKMS-react)

1. Chorismate = prephenate
   enzyme: chorismate mutase (EC 5.4.99.5) [Saccharomyces cerevisiae S288C ARO7; Escherichia coli K-12 pheA, tyrA; Arabidopsis thaliana CM1, CM2, CM3; Bacillus subtilis subsp. subtilis str. 168 aroA, aroH]
   note: natural substrates
   ids: KEGG R01715; MetaCyc CHORISMATEMUT-RXN; SABIO-RK 1827; BRENDA BR252
2. L-arogenate = L-phenylalanine + H2O + CO2
   enzyme: prephenate dehydratase (EC 4.2.1.51) [Saccharomyces cerevisiae S288C PHA2; Escherichia coli K-12 pheA; Arabidopsis thaliana ADT1, ADT2, ADT6; Bacillus subtilis subsp. subtilis str. 168 pheA]; arogenate dehydratase (EC 4.2.1.91) [Arabidopsis thaliana ADT1, ADT2, ADT3, ADT4, ADT5, ADT6]
   note: natural substrates
   ids: KEGG R00691; MetaCyc CARBOXYCYCLOHEXADIENYL-DEHYDRATASE-RXN; SABIO-RK 1071; BRENDA BR48340
3. L-arogenate + oxaloacetate = prephenate + L-aspartate
   enzyme: aspartate transaminase (EC 2.6.1.1) [Homo sapiens GOT1L1, GOT1, GOT2; Mus musculus Got1l1, Got1, Got2; Saccharomyces cerevisiae S288C AAT2, AAT1; Escherichia coli K-12 aspC; Arabidopsis thaliana ASP1, ASP2, ASP3, ASP4, ASP5, PAT; Bacillus subtilis subsp. subtilis str. 168 aspB, yhdR]; aromatic-amino-acid transaminase (EC 2.6.1.57) [Saccharomyces cerevisiae S288C ARO8, ARO9; Escherichia coli K-12 tyrB]; aspartate-prephenate aminotransferase (EC 2.6.1.78) [Arabidopsis thaliana PAT]; glutamate-prephenate aminotransferase (EC 2.6.1.79) [Arabidopsis thaliana PAT]
   note: natural substrates
   ids: KEGG R01731; MetaCyc PREPHENATE-ASP-TRANSAMINE-RXN; SABIO-RK 1841; BRENDA BR48629
4. L-arogenate + 2-oxoglutarate = prephenate + L-glutamate
   enzyme: aspartate transaminase (EC 2.6.1.1) [Homo sapiens GOT1L1, GOT1, GOT2; Mus musculus Got1l1, Got1, Got2; Saccharomyces cerevisiae S288C AAT2, AAT1; Escherichia coli K-12 aspC; Arabidopsis thaliana ASP1, ASP2, ASP3, ASP4, ASP5, PAT; Bacillus subtilis subsp. subtilis str. 168 aspB, yhdR]; aromatic-amino-acid transaminase (EC 2.6.1.57) [Saccharomyces cerevisiae S288C ARO8, ARO9; Escherichia coli K-12 tyrB]; aspartate-prephenate aminotransferase (EC 2.6.1.78) [Arabidopsis thaliana PAT]; glutamate-prephenate aminotransferase (EC 2.6.1.79) [Arabidopsis thaliana PAT]
   note: natural substrates
   ids: KEGG R07276; MetaCyc PREPHENATE-TRANSAMINE-RXN; SABIO-RK 9205; BRENDA BR48630
Gene names in square brackets are Swiss-Prot proteins with that EC number.